Protein: YES1 (YES proto-oncogene 1, Src family tyrosine kinase)
Species: Homo sapiens
Database: PhosphoSitePlus regulatory sites
Protein type: EC 2.7.10.2; KINASE; Kinase, protein; Oncoprotein; Protein kinase, TK; Protein kinase, tyrosine (non-receptor)
UniProt: P07947

Modified sites with a known effect (2):
- Y426 phosphorylation: RLIEDNEyTARQGAK | domain PK_Tyr_Ser-Thr | function: phosphorylation; enzymatic activity, induced | process: carcinogenesis, induced; cell motility, induced | note: induces phosphorylation of ANXA2 | PMID 33941853
- Y537 phosphorylation: FTATEPQyQPGENL_ | function: enzymatic activity, inhibited | process: carcinogenesis, inhibited; cell growth, inhibited; apoptosis, induced | PMID 12640114; 35041461
